Reaction: ATP + Arg-Pro-Arg-Ala-Ala-Ser-Phe <-> ADP + Arg-Pro-Arg-Ala-Ala-Ser-phosphate-Phe (SABIO-RK)

Homo sapiens: non-specific serine/threonine protein kinase (EC 2.7.11.1), AKT1 (P31749). Source: Molecular basis for the substrate specificity of protein kinase B; comparison with MAPKAP kinase-1 and p70 S6 kinase (PMID 8985174).
  - Arg-Pro-Arg-Ala-Ala-Ser-Phe + ATP => Arg-Pro-Arg-Ala-Ala-Ser-phosphate-Phe + ADP; rate law Michaelis-Menten; recombinant; pH 7.5, 30 °C; concentration(Arg-Pro-Arg-Ala-Ala-Ser-Phe) 0 to 3e-05 M, concentration(ATP) 0.0001 M, concentration(unknown compound) 3.333e-09 M s^-1, Km(Arg-Pro-Arg-Ala-Ala-Ser-Phe) 2.5e-05 M, Vmax 3.583e-06 mol s^-1 g^-1
Oryctolagus cuniculus: non-specific serine/threonine protein kinase (EC 2.7.11.1).
  - Arg-Pro-Arg-Ala-Ala-Ser-Phe + ATP => ADP + Arg-Pro-Arg-Ala-Ala-Ser-phosphate-Phe; rate law Michaelis-Menten; pH 7.5, 30 °C; concentration(Arg-Pro-Arg-Ala-Ala-Ser-Phe) 0 to 3e-05 M, concentration(ATP) 0.0001 M, Km(Arg-Pro-Arg-Ala-Ala-Ser-Phe) 2e-05 M, Vmax 1.7e-05 mol s^-1 g^-1